MNXR164351: L-alanine--[L-alanyl-carrier protein] ligase

Reaction: an AmbB non-ribosomal peptide synthase (MNXM1089661) + L-alanine (MNXM1105732) + ATP (MNXM3) = L-alanyl-[AmbB non-ribosomal peptide synthase] (MNXM1089769) + diphosphate (MNXM11) + AMP (MNXM728294)
Mass and charge balanced.
Compounds:
- an AmbB non-ribosomal peptide synthase (MNXM1089661; metacycM:AmbB), C14H25N3O8PS*2, charge -1, SMILES [*]N[C@@H](COP(=O)([O-])OCC(C)(C)[C@@H](O)C(=O)NCCC(=O)NCCS)C([*])=O
- L-alanine (MNXM1105732; chebi:57972), C3H7NO2, charge 0, SMILES C[C@H]([NH3+])C(=O)[O-]
- ATP (MNXM3; chebi:30616), C10H12N5O13P3, charge -4, SMILES NC1=NC=NC2=C1N=CN2[C@@H]1O[C@H](COP(=O)([O-])OP(=O)([O-])OP(=O)([O-])[O-])[C@@H](O)[C@H]1O
- L-alanyl-[AmbB non-ribosomal peptide synthase] (MNXM1089769; metacycM:L-Alanyl-AmbB), C17H31N4O9PS*2, charge 0, SMILES [*]N[C@@H](COP(=O)([O-])OCC(C)(C)[C@@H](O)C(=O)NCCC(=O)NCCSC(=O)[C@H](C)[NH3+])C([*])=O
- diphosphate (MNXM11; chebi:33019), HO7P2, charge -3, SMILES [H]OP(=O)([O-])OP(=O)([O-])[O-]
- AMP (MNXM728294; chebi:456215), C10H12N5O7P, charge -2, SMILES NC1=NC=NC2=C1N=CN2[C@@H]1O[C@H](COP(=O)([O-])[O-])[C@@H](O)[C@H]1O
EC numbers: 6.2.1.67 (L-alanine--[L-alanyl-carrier protein] ligase)

The same reaction in each source database:
- MetaCyc RXN-19479: L-alanine + an AmbB non-ribosomal peptide synthase + ATP => L-alanyl-[AmbB non-ribosomal peptide synthase] + AMP + diphosphate
